# LiuQ regulon

Organism: Cupriavidus taiwanensis
Source: RegPrecise 3
Regulator type: Transcription factor
Regulation mode: repressor
Size: 3 genes in 1 operons
Method: comparative genomics reconstruction; positions are relative to the first gene's start codon

Regulated operons:
- RALTA_A1548-RALTA_A1549-RALTA_A1550. Sites: TTGAGTCAACCTCAA at -215 (score 4.6); TTGAGTTGTGCTCAA at -50 (score 4.8). Genes: RALTA_A1548: AMP-dependent synthetase and ligase; RALTA_A1549: Methylcrotonyl-CoA carboxylase biotin-containing subunit (EC 6.4.1.4); RALTA_A1550: Methylcrotonyl-CoA carboxylase carboxyl transferase subunit (EC 6.4.1.4).

Biological process: Branched-chain amino acid degradation
Regulator family: TetR
Regulator locus tag: RALTA_A1547
Regulog: LiuQ - Ralstonia
